The Interleukin 1 (IL1) Family (TC 1.A.109)
===========================================

Transporter Classification Database family. Class 1: Channels/Pores; subclass 1.A: α-Type Channels.

The Interleukin 1 (IL1) Family

Interleukin 1α, IL1A or IL1α, is produced by activated macrophages, and IL-1 isoforms stimulate thymocyte proliferation by inducing IL-2 release. IL-1 proteins are involved in the inflammatory response, being identified as endogenous pyrogens, and are reported to stimulate the release of prostaglandin and collagenase from synovial cells. They also disrupt the sertoli cell barrier/blood-testis barrier by blocking Cx43 (TC# 1.A.24.1.1)-dependent gap junction communication (Chojnacka et al. 2016)

Extracellular Interleukin-1β (IL-1β, IL1B, IL1F2), which regulates of the inflammatory response, is secreted depending on the processing of a precursor form following the activation of the multimolecular inflammasome complex (see TC# 9.A.48). The secretion of IL-1β after inflammasome activation requires membrane permeabilization and occurs in parallel with the death of the secreting cell. In macrophages, the release of IL-1β in response to inflammasome activation appears to be a secretory process independent of nonspecific leakage of proteins during cell death. The mechanism of membrane permeabilization leading to IL-1β release is distinct from the unconventional secretory mechanism employed by its structural homologues fibroblast growth factor 2 (FGF2) or IL-1α, a process that involves the formation of membrane pores but does not result in cell death (Martín-Sánchez et al. 2016).